# Long-chain 3-oxoacyl-[acyl-carrier protein]
KEGG compound C22858
Also called: Long-chain 3-oxoacyl-[acp]

Properties
  Formula: C5H6O2SR2

Reactions
  Long-chain acyl-CoA + Malonyl-[acyl-carrier protein] <=> Long-chain 3-oxoacyl-[acyl-carrier protein] + CoA + CO2 (R13257, EC 2.3.1.301)
  Long-chain acyl-[acyl-carrier protein] + Malonyl-[acyl-carrier protein] <=> Long-chain 3-oxoacyl-[acyl-carrier protein] + CO2 + Acyl-carrier protein (R13258, EC 2.3.1.293)
  Long-chain (3R)-3-hydroxyacyl-[acyl-carrier protein] + NADP+ <=> Long-chain 3-oxoacyl-[acyl-carrier protein] + NADPH + H+ (R13259, EC 1.1.1.-)

Pathways
  Mycolic acid biosynthesis (map00074)
  Metabolic pathways (map01100)
  Biosynthesis of secondary metabolites (map01110)

Modules
  Meromycolic acid biosynthesis, initiation and elongation FAS II (KasA) (M00885)
  Meromycolic acid biosynthesis, initiation and elongation FAS II (KasA and KasB) (M00886)

Comment
  Generic compound in reaction hierarchy
  S-R = acyl-carrier protein

Cross-references
  PubChem: 497620210
